L-tyrosine(in) + H(+)(in) = L-tyrosine(out) + H(+)(out)
Rhea reaction RHEA:28875

Left side:
- L-tyrosine [L-tyrosine zwitterion] (inside): CHEBI:58315; formula C9H11NO3, charge 0; SMILES [NH3+][C@@H](Cc1ccc(O)cc1)C(=O)[O-]
- H(+) [hydron] (inside): CHEBI:15378; formula H, charge 1; SMILES [H+]
Right side:
- L-tyrosine [L-tyrosine zwitterion] (outside): CHEBI:58315; formula C9H11NO3, charge 0; SMILES [NH3+][C@@H](Cc1ccc(O)cc1)C(=O)[O-]
- H(+) [hydron] (outside): CHEBI:15378; formula H, charge 1; SMILES [H+]
Reaction SMILES (left to right): [NH3+][C@@H](CC1=CC=C(O)C=C1)C(=O)[O-].[H+]>>[NH3+][C@@H](CC1=CC=C(O)C=C1)C(=O)[O-].[H+]
Status: approved, transport across a membrane, chemically balanced.
Cross-references: EcoCyc TRANS-RXN-77; MetaCyc TRANS-RXN-77

Enzymes curated in Swiss-Prot (13 proteins, 10 organisms):
- Escherichia coli (strain K12): tyrP, Tyrosine-specific transport system (P0AAD4; experimental; PMID:6090409); aroP, Aromatic amino acid transport protein AroP (P15993; physiological direction right-to-left; curator inference; PMID:10735864, PMID:4919744, PMID:9150230)
- Arabidopsis thaliana (Mouse-ear cress): CAT6, Cationic amino acid transporter 6 (Q9LZ20; physiological direction right-to-left; curator inference; PMID:17052324)
- Corynebacterium glutamicum (strain ATCC 13032 / DSM 20300 / JCM 1318 / BCRC 11384 / CCUG 27702 / LMG 3730 / NBRC 12168 / NCIMB 10025 / NRRL B-2784 / 534): aroP, Aromatic amino acid transport protein AroP (Q46065; physiological direction right-to-left; curator inference; PMID:7592354)
- Escherichia coli O157:H7: aroP, Aromatic amino acid transport protein AroP (Q8X968; physiological direction right-to-left; by similarity)
- Escherichia coli O6:H1 (strain CFT073 / ATCC 700928 / UPEC): aroP, Aromatic amino acid transport protein AroP (Q8FL49; physiological direction right-to-left; by similarity)
- Haemophilus influenzae (strain ATCC 51907 / DSM 11121 / KW20 / Rd): tyrP-A, Tyrosine-specific transport system 1 (P44727; by similarity); tyrP-B, Tyrosine-specific transport system 2 (P44747; by similarity)
- Salmonella typhi: aroP, Aromatic amino acid transport protein AroP (P0A188; physiological direction right-to-left; by similarity)
- Salmonella typhimurium (strain LT2 / SGSC1412 / ATCC 700720): aroP, Aromatic amino acid transport protein AroP (P0CK99; physiological direction right-to-left; by similarity)
- Salmonella typhimurium (strain SL1344): aroP, Aromatic amino acid transport protein AroP (E1W822; physiological direction right-to-left; by similarity)
- Shigella flexneri: tyrP, Tyrosine-specific transport system (P0AAD5; by similarity); aroP, Aromatic amino acid transport protein AroP (P59737; physiological direction right-to-left; by similarity)

Literature: PMID:12148530, PMID:12003958, PMID:6090409
